A mathematical model (Homo sapiens)

Compartments: cyt (size 2) NCIT:C13226; nuc (size 1) NCIT:C13197

Species
- TGFb_TGFR1_surface: symbol TGFb_R1_surface; in cyt; initial 6.4123; UniProt P01137 TGFB1; UniProt P36897 TGFBR1; GO:0070021; NCIT:C13376
- TGFb_TGFR2_surface: symbol TGFb_R2_surface; in cyt; initial 1.95691; UniProt P01137 TGFB1; UniProt P37173 TGFBR2; NCIT:C13376; GO:0070021
- TGFb_TGFR1_endo: symbol TGFb_R1_endo; in cyt; initial 11.1057; UniProt P01137 TGFB1; UniProt P36897 TGFBR1; GO:0070021; GO:0016197
- TGFb_TGFR2_endo: symbol TGFb_R2_endo; in cyt; initial 15.5427; UniProt P37173 TGFBR2; UniProt P01137 TGFB1; GO:0070021; GO:0016197
- TGFb: in cyt; initial 100; UniProt P01137 TGFB1
- TGFb_In: in cyt; initial 0; UniProt P01137 TGFB1; GO:0016197
- Active_TGFR2: symbol Active_R2; in cyt; initial 0; UniProt P37173 TGFBR2; NCIT:C45329
- Active_TGFb-TGFR1-TGFR2: symbol Active_Rec; in cyt; initial 0; UniProt P01137 TGFB1; UniProt P36897 TGFBR1; UniProt P37173 TGFBR2; NCIT:C45329
- Active_TGFb-TGFR1-TGFR2_endo: symbol Active_Rec_endo; in cyt; initial 0; UniProt P37173 TGFBR2; UniProt P36897 TGFBR1; UniProt P01137 TGFB1; GO:0016197; NCIT:C45329
- Inactive_TGFb-TGFR1-TGFR2: symbol Inactive_Rec; in cyt; initial 0; UniProt P37173 TGFBR2; UniProt P01137 TGFB1; UniProt P36897 TGFBR1; NCIT:C154407
- pSMAD2_c: symbol pS2_c; in cyt; initial 0; UniProt Q15796 SMAD2; PR:000037070; NCIT:C13226
- SMAD2_c: symbol S2_c; in cyt; initial 1269.57; UniProt Q15796 SMAD2; NCIT:C13226
- SMAD4_c: symbol S4_c; in cyt; initial 632.191; UniProt Q13485 SMAD4; NCIT:C13226
- pS2_pS2_S4_c: in cyt; initial 0; UniProt Q15796 SMAD2; UniProt Q13485 SMAD4; NCIT:C13226; PR:000037070
- pS2_pS2_pS2_c: in cyt; initial 0; UniProt Q15796 SMAD2; NCIT:C13226; PR:000037070; GO:0070206
- SMAD7_mRNA: symbol Smad7mRNA; in cyt; initial 0.109505; UniProt O15105 SMAD7
- SMAD7_mRNA1: symbol Smad7mRNA1; in nuc; initial 0.712465; UniProt O15105 SMAD7
- SMAD7: symbol S7; in cyt; initial 44.3163; UniProt O15105 SMAD7
- pSMAD2_n: symbol pS2_n; in nuc; initial 0; UniProt Q15796 SMAD2; NCIT:C13197; PR:000037070
- pS2_pS2_S4_n: in nuc; initial 0; UniProt Q13485 SMAD4; UniProt Q15796 SMAD2; NCIT:C13197; PR:000037070
- pS2_pS2_pS2_n: in nuc; initial 0; UniProt Q15796 SMAD2; PR:000037070; NCIT:C13197
- SMAD2_n: symbol S2_n; in nuc; initial 482.425; UniProt Q15796 SMAD2; NCIT:C13197
- SMAD4_n: symbol S4_n; in nuc; initial 159.993; UniProt Q13485 SMAD4; NCIT:C13197

Reactions
1. reaction1: TGFb => (nothing)
   modifier: TGFb_TGFR2_surface (raises the rate)
   rate = cyt * Function_for_reaction1(TGFb, TGFb_R2_surface, k_medium, kf_R2_activation)
   NCIT:C20139
2. reaction2: TGFb_TGFR2_surface => (nothing)
   modifier: TGFb (raises the rate)
   rate = cyt * Function_for_reaction2(TGFb, TGFb_R2_surface, kf_R2_activation)
   GO:0001881
3. reaction3: (nothing) => Active_TGFR2
   modifiers: TGFb (raises the rate), TGFb_TGFR2_surface (raises the rate)
   rate = cyt * Function_for_reaction3(TGFb, TGFb_R2_surface, kf_R2_activation)
   NCIT:C40702
4. reaction4: Active_TGFR2 => (nothing)
   rate = cyt * Function_for_reaction4(Active_R2, index_kb_R2, kf_R2_activation)
   GO:0032801
5. reaction5: (nothing) => TGFb_TGFR2_surface
   modifier: Active_TGFR2 (raises the rate)
   rate = cyt * Function_for_reaction5(Active_R2, index_kb_R2, kf_R2_activation)
   GO:0034394
6. reaction6: (nothing) => TGFb
   modifier: Active_TGFR2 (raises the rate)
   rate = cyt * Function_for_reaction6(Active_R2, index_kb_R2, k_medium, kf_R2_activation)
7. reaction7: TGFb_TGFR1_surface + Active_TGFR2 => Active_TGFb-TGFR1-TGFR2
   rate = cyt * kf_R1_activation * TGFb_R1_surface * Active_R2
8. reaction8: Active_TGFb-TGFR1-TGFR2 => TGFb_TGFR1_surface + Active_TGFR2
   rate = cyt * Function_for_reaction8(Active_Rec, index_kb_R1, kf_R1_activation)
9. reaction9: Active_TGFb-TGFR1-TGFR2_endo => TGFb_TGFR1_endo + TGFb_In
   rate = cyt * kdeg_R2 * Active_Rec_endo
   GO:0001881
10. reaction10: Active_TGFb-TGFR1-TGFR2_endo => TGFb_TGFR2_endo + TGFb_In
   rate = cyt * kdeg_R1 * Active_Rec_endo
   GO:0001881
11. reaction11: Active_TGFb-TGFR1-TGFR2_endo => TGFb_TGFR1_endo + TGFb_TGFR2_endo
   rate = cyt * kin_deg_Ligand * Active_Rec_endo
   GO:0001881
12. reaction12: TGFb_TGFR1_endo => (nothing)
   rate = cyt * kdeg_R1 * TGFb_R1_endo
13. reaction13: TGFb_TGFR2_endo => (nothing)
   rate = cyt * kdeg_R2 * TGFb_R2_endo
14. reaction14: Active_TGFb-TGFR1-TGFR2 + SMAD7 => Inactive_TGFb-TGFR1-TGFR2
   rate = cyt * kf_Seq_S7_Rec * Active_Rec * S7
15. reaction15: Inactive_TGFb-TGFR1-TGFR2 => Active_TGFb-TGFR1-TGFR2 + SMAD7
   rate = cyt * Function_for_reaction15(Inactive_Rec, index_seq_kb, kf_Seq_S7_Rec)
   GO:0001881
16. reaction16: Inactive_TGFb-TGFR1-TGFR2 => TGFb_TGFR1_surface + TGFb_TGFR2_surface + SMAD7
   rate = cyt * Function_for_reaction16(Inactive_Rec, index_induced_ligand_deg, kin_deg_Ligand)
   GO:0001881
17. reaction17: Inactive_TGFb-TGFR1-TGFR2 => TGFb_TGFR1_surface + TGFb_In + SMAD7
   rate = cyt * Function_for_reaction17(Inactive_Rec, index_induced_R2_deg, kdeg_R2)
   GO:0001881
18. reaction18: TGFb_TGFR1_surface => TGFb_TGFR1_endo
   rate = cyt * k_in_R1_C1 * TGFb_R1_surface
   GO:0048227
19. reaction19: TGFb_TGFR2_surface => TGFb_TGFR2_endo
   rate = cyt * k_in_R2_C1 * TGFb_R2_surface
   GO:0048227
20. reaction20: TGFb_TGFR1_endo => TGFb_TGFR1_surface
   rate = cyt * Function_for_reaction20_5(TGFb_R1_endo, index_k_out_1_relative_speed_C1, k_in_R1_C1)
   GO:1990126
21. reaction21: TGFb_TGFR2_endo => TGFb_TGFR2_surface
   rate = cyt * Function_for_reaction21_5(TGFb_R2_endo, index_k_out_2_relative_speed_C1, k_in_R2_C1)
   GO:1990126
22. reaction22: Active_TGFb-TGFR1-TGFR2 => Active_TGFb-TGFR1-TGFR2_endo
   rate = cyt * Function_for_reaction22_5(Active_Rec, index_active_Rec_internalize_C1, k_in_R1_C1)
   GO:0048227
23. reaction23: Active_TGFb-TGFR1-TGFR2_endo => TGFb_TGFR1_endo + TGFb_TGFR2_endo + TGFb_In
   rate = cyt * k_disso_Active_Rec * Active_Rec_endo
   GO:0001881
24. reaction24: TGFb_In => (nothing)
   rate = cyt * kin_deg_Ligand * TGFb_In
25. reaction25: TGFb => (nothing)
   rate = cyt * kout_deg_Ligand_100pM * TGFb
26. reaction26: SMAD2_c => pSMAD2_c
   modifier: Active_TGFb-TGFR1-TGFR2_endo (raises the rate)
   rate = cyt * Function_for_reaction26(Active_Rec_endo, S2_c, k_phosphorylation)
27. reaction27: 2 pSMAD2_c + SMAD4_c => pS2_pS2_S4_c
   rate = cyt * kf_trimmer * pS2_c^2 * S4_c
   GO:0070208
28. reaction28: pS2_pS2_S4_c => 2 pSMAD2_c + SMAD4_c
   rate = cyt * kb_trimmer * pS2_pS2_S4_c
29. reaction29: 2 pSMAD2_n + SMAD4_n => pS2_pS2_S4_n
   rate = nuc * kf_trimmer * pS2_n^2 * S4_n
   GO:0070208
30. reaction30: pS2_pS2_S4_n => 2 pSMAD2_n + SMAD4_n
   rate = nuc * kb_trimmer * pS2_pS2_S4_n
31. reaction31: 3 pSMAD2_c => pS2_pS2_pS2_c
   rate = cyt * Function_for_reaction31_2_0(index_kf_homotrimer, kf_trimmer, pS2_c)
   GO:0070207
32. reaction32: 3 pSMAD2_n => pS2_pS2_pS2_n
   rate = nuc * Function_for_reaction32_1_0(index_kf_homotrimer, kf_trimmer, pS2_n)
   GO:0070207
33. reaction33: pS2_pS2_pS2_n => 3 pSMAD2_n
   rate = nuc * Function_for_reaction33_4(index_kb_homotrimer, kb_trimmer, pS2_pS2_pS2_n)
34. reaction34: pS2_pS2_pS2_c => 3 pSMAD2_c
   rate = cyt * Function_for_reaction34_4(index_kb_homotrimer, kb_trimmer, pS2_pS2_pS2_c)
35. reaction35: SMAD2_c => SMAD2_n
   rate = Function_for_reaction35_6(S2_c, S2_import_to_nuc_C1, cyt)
   GO:0006606
36. reaction36: SMAD2_n => SMAD2_c
   rate = Function_for_reaction36_6(S2_export_from_nuc_C1, S2_n, nuc)
   GO:0006611
37. reaction37: SMAD4_c => SMAD4_n
   rate = Function_for_reaction37_6(S4_c, S4_import_to_nuc_C1, cyt)
   GO:0006606
38. reaction38: SMAD4_n => SMAD4_c
   rate = Function_for_reaction38_6(S4_export_from_nuc_C1, S4_n, nuc)
   GO:0006611
39. reaction39: pSMAD2_c => pSMAD2_n
   rate = Function_for_reaction39_6(S2_import_to_nuc_C1, cyt, pS2_c)
   GO:0006606
40. reaction40: pSMAD2_n => pSMAD2_c
   rate = Function_for_reaction40_6(S2_export_from_nuc_C1, nuc, pS2_n)
   GO:0006611
41. reaction41: pS2_pS2_S4_c => pS2_pS2_S4_n
   rate = Function_for_reaction41_2_0(Trimer_import_to_nuc, cyt, pS2_pS2_S4_c)
   GO:0006606
42. reaction42: pS2_pS2_pS2_c => pS2_pS2_pS2_n
   rate = Function_for_reaction42(Trimer_import_to_nuc, cyt, pS2_pS2_pS2_c)
   GO:0006606
43. reaction43: pSMAD2_n => SMAD2_n
   rate = nuc * k_Dephos_C1 * pS2_n
44. reaction44: pS2_pS2_S4_n => pSMAD2_n + SMAD2_n + SMAD4_n
   rate = nuc * Function_for_reaction44_6(index_trimer_dephos, k_Dephos_C1, pS2_pS2_S4_n)
45. reaction45: (nothing) => SMAD2_c
   rate = cyt * Function_for_reaction45_6(S2_export_from_nuc_C1, S2_import_to_nuc_C1, S2_total_C1, kdeg_S2)
46. reaction46: (nothing) => SMAD4_c
   rate = cyt * Function_for_reaction46_6(S4_export_from_nuc_C1, S4_import_to_nuc_C1, S4_total_C1, kdeg_S4)
47. reaction47: (nothing) => TGFb_TGFR1_surface
   rate = cyt * Function_for_reaction47_6(R1_total_C1, index_k_out_1_relative_speed_C1, k_in_R1_C1, kdeg_R1)
48. reaction48: (nothing) => TGFb_TGFR2_surface
   rate = cyt * Function_for_reaction48_3(R2_total_C1, index_k_out_2_relative_speed_C1, k_in_R2_C1, kdeg_R2)
49. reaction51: (nothing) => SMAD7_mRNA1
   modifier: pS2_pS2_S4_n (raises the rate)
   rate = nuc * Function_for_reaction51_5(K_mran, hill_fact1, k_induced_S7_production_C1, mRNA_prod_C1, pS2_pS2_S4_n)
   GO:0009299
50. reaction52: SMAD7_mRNA1 => SMAD7_mRNA
   rate = Function_for_reaction52_3_0(Smad7mRNA1, export_cytoplasm, nuc)
   GO:0006397
51. reaction53: (nothing) => SMAD7
   modifier: SMAD7_mRNA (raises the rate)
   rate = cyt * Function_for_reaction53_3(Smad7mRNA, k_S7_protein_C1)
   GO:0009299
52. reaction54: SMAD2_c => (nothing)
   rate = cyt * kdeg_S2 * S2_c
53. reaction55: SMAD2_n => (nothing)
   rate = nuc * kdeg_S2 * S2_n
54. reaction56: pSMAD2_n => (nothing)
   rate = nuc * kdeg_S2 * pS2_n
55. reaction57: pSMAD2_c => (nothing)
   rate = cyt * kdeg_S2 * pS2_c
56. reaction58: SMAD4_c => (nothing)
   rate = cyt * kdeg_S4 * S4_c
57. reaction59: SMAD4_n => (nothing)
   rate = nuc * kdeg_S4 * S4_n
58. reaction60: pS2_pS2_S4_c => pSMAD2_c + SMAD4_c
   rate = cyt * kdeg_S2 * pS2_pS2_S4_c
59. reaction61: pS2_pS2_S4_c => 2 pSMAD2_c
   rate = cyt * kdeg_S4 * pS2_pS2_S4_c
60. reaction62: pS2_pS2_pS2_c => 2 pSMAD2_c
   rate = cyt * kdeg_S2 * pS2_pS2_pS2_c
61. reaction63: pS2_pS2_S4_n => pSMAD2_n + SMAD4_n
   rate = nuc * kdeg_S2 * pS2_pS2_S4_n
62. reaction64: pS2_pS2_S4_n => 2 pSMAD2_n
   rate = nuc * kdeg_S4 * pS2_pS2_S4_n
63. reaction65: pS2_pS2_pS2_n => 2 pSMAD2_n
   rate = nuc * kdeg_S2 * pS2_pS2_pS2_n
64. reaction66: SMAD7_mRNA1 => (nothing)
   rate = nuc * kmRNA1deg_S7 * Smad7mRNA1
65. reaction67: SMAD7_mRNA => (nothing)
   rate = cyt * kmRNAdeg_S7 * Smad7mRNA
66. reaction68: SMAD7 => (nothing)
   rate = cyt * kdeg_S7 * S7

Rules and equations
- NUC_CYT_SMAD2 = (2 * pS2_pS2_S4_n + S2_n + pS2_n + 3 * pS2_pS2_pS2_n) / (2 * pS2_pS2_S4_c + S2_c + pS2_c + 3 * pS2_pS2_pS2_c)

Functions
- Function_for_reaction47_6(R1_total_C1, index_k_out_1_relative_speed_C1, k_in_R1_C1, kdeg_R1) = R1_total_C1 * k_in_R1_C1 * kdeg_R1^2 / (k_in_R1_C1 * kdeg_R1 + kdeg_R1^2 + index_k_out_1_relative_speed_C1 * k_in_R1_C1 * kdeg_R1)
- Function_for_reaction39_6(S2_import_to_nuc_C1, cyt, pS2_c) = cyt * S2_import_to_nuc_C1 * pS2_c
- Function_for_reaction46_6(S4_export_from_nuc_C1, S4_import_to_nuc_C1, S4_total_C1, kdeg_S4) = S4_total_C1 * (S4_import_to_nuc_C1 * kdeg_S4 + S4_export_from_nuc_C1 * kdeg_S4 + kdeg_S4^2) / (2 * S4_import_to_nuc_C1 + S4_export_from_nuc_C1 + kdeg_S4)
- Function_for_reaction45_6(S2_export_from_nuc_C1, S2_import_to_nuc_C1, S2_total_C1, kdeg_S2) = S2_total_C1 * (S2_import_to_nuc_C1 * kdeg_S2 + S2_export_from_nuc_C1 * kdeg_S2 + kdeg_S2^2) / (2 * S2_import_to_nuc_C1 + S2_export_from_nuc_C1 + kdeg_S2)
- Function_for_reaction2(TGFb, TGFb_R2_surface, kf_R2_activation) = TGFb * TGFb_R2_surface * kf_R2_activation
- Function_for_reaction17(Inactive_Rec, index_induced_R2_deg, kdeg_R2) = Inactive_Rec * index_induced_R2_deg * kdeg_R2
- Function_for_reaction1(TGFb, TGFb_R2_surface, k_medium, kf_R2_activation) = TGFb * TGFb_R2_surface * kf_R2_activation / k_medium
- Function_for_reaction41_2_0(Trimer_import_to_nuc, cyt, pS2_pS2_S4_c) = cyt * Trimer_import_to_nuc * pS2_pS2_S4_c
- Function_for_reaction42(Trimer_import_to_nuc, cyt, pS2_pS2_pS2_c) = cyt * Trimer_import_to_nuc * pS2_pS2_pS2_c
- Function_for_reaction52_3_0(Smad7mRNA1, export_cytoplasm, nuc) = nuc * Smad7mRNA1 * export_cytoplasm
- Function_for_reaction51_5(K_mran, hill_fact1, k_induced_S7_production_C1, mRNA_prod_C1, pS2_pS2_S4_n) = mRNA_prod_C1 + k_induced_S7_production_C1 * pS2_pS2_S4_n^hill_fact1 / (K_mran^hill_fact1 + pS2_pS2_S4_n^hill_fact1)
- Function_for_reaction20_5(TGFb_R1_endo, index_k_out_1_relative_speed_C1, k_in_R1_C1) = TGFb_R1_endo * index_k_out_1_relative_speed_C1 * k_in_R1_C1
- Function_for_reaction33_4(index_kb_homotrimer, kb_trimmer, pS2_pS2_pS2_n) = index_kb_homotrimer * kb_trimmer * pS2_pS2_pS2_n
- Function_for_reaction40_6(S2_export_from_nuc_C1, nuc, pS2_n) = nuc * S2_export_from_nuc_C1 * pS2_n
- Function_for_reaction8(Active_Rec, index_kb_R1, kf_R1_activation) = Active_Rec * index_kb_R1 * kf_R1_activation
- Function_for_reaction15(Inactive_Rec, index_seq_kb, kf_Seq_S7_Rec) = Inactive_Rec * index_seq_kb * kf_Seq_S7_Rec
- Function_for_reaction16(Inactive_Rec, index_induced_ligand_deg, kin_deg_Ligand) = Inactive_Rec * index_induced_ligand_deg * kin_deg_Ligand
- Function_for_reaction3(TGFb, TGFb_R2_surface, kf_R2_activation) = TGFb * TGFb_R2_surface * kf_R2_activation
- Function_for_reaction44_6(index_trimer_dephos, k_Dephos_C1, pS2_pS2_S4_n) = index_trimer_dephos * k_Dephos_C1 * pS2_pS2_S4_n
- Function_for_reaction48_3(R2_total_C1, index_k_out_2_relative_speed_C1, k_in_R2_C1, kdeg_R2) = R2_total_C1 * k_in_R2_C1 * kdeg_R2^2 / (k_in_R2_C1 * kdeg_R2 + kdeg_R2^2 + index_k_out_2_relative_speed_C1 * k_in_R2_C1 * kdeg_R2)
- Function_for_reaction34_4(index_kb_homotrimer, kb_trimmer, pS2_pS2_pS2_c) = index_kb_homotrimer * kb_trimmer * pS2_pS2_pS2_c
- Function_for_reaction38_6(S4_export_from_nuc_C1, S4_n, nuc) = nuc * S4_n * S4_export_from_nuc_C1
- Function_for_reaction36_6(S2_export_from_nuc_C1, S2_n, nuc) = nuc * S2_n * S2_export_from_nuc_C1
- Function_for_reaction21_5(TGFb_R2_endo, index_k_out_2_relative_speed_C1, k_in_R2_C1) = TGFb_R2_endo * index_k_out_2_relative_speed_C1 * k_in_R2_C1
- Function_for_reaction53_3(Smad7mRNA, k_S7_protein_C1) = Smad7mRNA * k_S7_protein_C1
- Function_for_reaction37_6(S4_c, S4_import_to_nuc_C1, cyt) = cyt * S4_c * S4_import_to_nuc_C1
- Function_for_reaction22_5(Active_Rec, index_active_Rec_internalize_C1, k_in_R1_C1) = Active_Rec * index_active_Rec_internalize_C1 * k_in_R1_C1
- Function_for_reaction35_6(S2_c, S2_import_to_nuc_C1, cyt) = cyt * S2_c * S2_import_to_nuc_C1
- Function_for_reaction32_1_0(index_kf_homotrimer, kf_trimmer, pS2_n) = index_kf_homotrimer * kf_trimmer * pS2_n^3
- Function_for_reaction4(Active_R2, index_kb_R2, kf_R2_activation) = Active_R2 * index_kb_R2 * kf_R2_activation
- Function_for_reaction5(Active_R2, index_kb_R2, kf_R2_activation) = Active_R2 * index_kb_R2 * kf_R2_activation
- Function_for_reaction31_2_0(index_kf_homotrimer, kf_trimmer, pS2_c) = index_kf_homotrimer * kf_trimmer * pS2_c^3
- Function_for_reaction26(Active_Rec_endo, S2_c, k_phosphorylation) = Active_Rec_endo * S2_c * k_phosphorylation
- Function_for_reaction6(Active_R2, index_kb_R2, k_medium, kf_R2_activation) = Active_R2 * index_kb_R2 * kf_R2_activation / k_medium

Parameters
K_mran = 223.586; R1_total_C1 = 17.518; R2_total_C1 = 17.4996; S2_export_from_nuc_C1 = 2.10401; S2_import_to_nuc_C1 = 0.39985; S2_total_C1 = 1751.99; S4_export_from_nuc_C1 = 0.258219; S4_import_to_nuc_C1 = 0.0332824; S4_total_C1 = 792.184; S7KD = 1; Trimer_import_to_nuc = 0.144035; export_cytoplasm = 0.0304373
hill_fact1 = 3.9863; index_active_Rec_internalize_C1 = 0.506946; index_induced_R2_deg = 1.00038; index_induced_ligand_deg = 2.72107; index_k_out_1_relative_speed_C1 = 0.34725; index_k_out_2_relative_speed_C1 = 0.124918; index_kb_R1 = 1.6129; index_kb_R2 = 8.70499; index_kb_homotrimer = 0.0163922; index_kf_homotrimer = 4.48579; index_seq_kb = 0.000865132; index_trimer_dephos = 2.61014
k_Dephos_C1 = 0.0876348; k_S7_protein_C1 = 0.414416; k_disso_Active_Rec = 0.0010394; k_in_R1_C1 = 0.254882; k_in_R2_C1 = 1.01272; k_induced_S7_production_C1 = 9.21284; k_medium = 2e+06; k_phosphorylation = 0.070156; kb_trimmer = 1.60773; kdeg_R1 = 0.0586584; kdeg_R2 = 0.00100039; kdeg_S2 = 0.000514084
kdeg_S4 = 0.00480203; kdeg_S7 = 0.00102402; kf_R1_activation = 4.98549; kf_R2_activation = 4.95559; kf_Seq_S7_Rec = 0.882455; kf_trimmer = 4.81425; kin_deg_Ligand = 0.720182; kmRNA1deg_S7 = 0.00523181; kmRNAdeg_S7 = 0.0990158; kout_deg_Ligand_100pM = 0.000361896; mRNA_prod_C1 = 0.025413

Initial assignments
- TGFb_R1_surface = R1_total_C1 * kdeg_R1 * (kdeg_R1 + index_k_out_1_relative_speed_C1 * k_in_R1_C1) / (k_in_R1_C1 * kdeg_R1 + kdeg_R1^2 + index_k_out_1_relative_speed_C1 * k_in_R1_C1 * kdeg_R1)
- TGFb_R2_surface = R2_total_C1 * kdeg_R2 * (kdeg_R2 + index_k_out_2_relative_speed_C1 * k_in_R2_C1) / (k_in_R2_C1 * kdeg_R2 + kdeg_R2^2 + index_k_out_2_relative_speed_C1 * k_in_R2_C1 * kdeg_R2)
- TGFb_R1_endo = R1_total_C1 * k_in_R1_C1 * kdeg_R1 / (k_in_R1_C1 * kdeg_R1 + kdeg_R1^2 + index_k_out_1_relative_speed_C1 * k_in_R1_C1 * kdeg_R1)
- TGFb_R2_endo = R2_total_C1 * k_in_R2_C1 * kdeg_R2 / (k_in_R2_C1 * kdeg_R2 + kdeg_R2^2 + index_k_out_2_relative_speed_C1 * k_in_R2_C1 * kdeg_R2)
- S2_c = S2_total_C1 * (S2_export_from_nuc_C1 + kdeg_S2) / (2 * S2_import_to_nuc_C1 + S2_export_from_nuc_C1 + kdeg_S2)
- S4_c = S4_total_C1 * (S4_export_from_nuc_C1 + kdeg_S4) / (2 * S4_import_to_nuc_C1 + S4_export_from_nuc_C1 + kdeg_S4)
- Smad7mRNA = export_cytoplasm * mRNA_prod_C1 / (2 * kmRNAdeg_S7 * (export_cytoplasm + kmRNA1deg_S7))
- Smad7mRNA1 = mRNA_prod_C1 / (export_cytoplasm + kmRNA1deg_S7)
- S7 = export_cytoplasm * k_S7_protein_C1 * mRNA_prod_C1 / (2 * kdeg_S7 * kmRNAdeg_S7 * (export_cytoplasm + kmRNA1deg_S7))
- S2_n = 2 * S2_total_C1 * S2_import_to_nuc_C1 / (2 * S2_import_to_nuc_C1 + S2_export_from_nuc_C1 + kdeg_S2)
- S4_n = 2 * S4_total_C1 * S4_import_to_nuc_C1 / (2 * S4_import_to_nuc_C1 + S4_export_from_nuc_C1 + kdeg_S4)

This is Strasen2018 - TGFb SMAD Signalling Class 1 (BioModels BIOMD0000000998).

Organism: Homo sapiens
Publication: PMID 29371237
Annotated as: GO:0038105, GO:0007179

Model depicting response Class 1 defined by a minimal response to stimulation which is considered as non‐responders.